A compound

## Properties
Formula: C11H14N2O4S
Exact mass: 270.0674
Mol weight: 270.31

## Reactions
(Z)-4-Hydroxyphenylacetaldehyde oxime + Oxygen + NADPH + L-Cysteine + H+ <=> this compound + NADP+ + 2 H2O (R08659, EC 1.14.-.-)
this compound + H2O <=> p-Hydroxyphenylacetothiohydroximate + Pyruvate + Ammonia (R08660, EC 4.4.1.-)
(E)-4-Hydroxyphenylacetaldehyde oxime + L-Cysteine + NADPH + Oxygen + H+ <=> this compound + NADP+ + 2 H2O (R10672, EC 1.14.14.45)

## Pathways
2-Oxocarboxylic acid metabolism (map01210)

This compound is S-(Hydroxyphenylacetothiohydroximoyl)-L-cysteine.
KEGG compound C17238

## Cross-references
PubChem: 96023646
ChEBI: 80980
NIKKAJI: J2.806.191I
